MNXR155773: 8-oxo-dGTP diphosphohydrolase

Reaction: 8-oxo-dGMP (MNXM1092024) + diphosphate (MNXM11) = 8-oxo-dGTP (MNXM1363616) + H2O (WATER)
Not balanced or not checked.

The same reaction in each source database:
- BiGG DGTP8DETOX (8-oxo-dGTP diphosphohydrolase): H+ + Diphosphate + 8-oxo-dGMP = H2O H2O + 8-oxo-dGTP
